Proposed model for interconversion routes between jasmonic acid (JA) and its Ile-conjugated/omega-oxidized derivatives upon leaf stress responses or flower maturation, with emphasis on quantitative aspects as explained in main text
Dynamics of Jasmonate Metabolism upon Flowering and across Leaf Stress Responses in Arabidopsis thaliana. Emilie Widemann, et al. Plants (Basel). 2016 Mar;5(1):4. PMC4844418, Figure 1

Proposed model for interconversion routes between jasmonic acid (JA) and its Ile-conjugated/ω-oxidized derivatives upon leaf stress responses or flower maturation, with emphasis on quantitative aspects as explained in main text. Upon leaf stress responses (wounding or B. cinerea infection) or flower maturation JA synthesis is activated to different extents, mechanical wounding providing the strongest burst. JA can be modified via different metabolic routes, one being the formation of jasmonoyl-isoleucine (JA-Ile) by JAR1 or related conjugating enzymes. JA-Ile is then either ω-oxidized by the action of CYP94 family enzymes to its hydroxy- (12OH-JA-Ile) or carboxy- (12COOH-JA-Ile) derivatives. In addition, JA-Ile and 12OH-JA-Ile can be hydrolyzed by the amidohydrolases IAR3 and ILL6, leading to the formation of JA and 12OH-JA, respectively. The thickness of arrows for the main JA metabolic pathway (from JA to 12COOH-JA-Ile) reflects the abundance of a given reaction product in each physiological context as detailed in Discussion. Comparative analysis of jasmonate profiles in the three biological systems as described in this paper shows that adequate JA-Ile levels can be achieved with distinct upstream and downstream metabolite pool sizes through the action of common enzymes. Blue—flower maturation, green—leaf wounding, purple—leaf B. cinerea infection. Predominant enzymes performing a given reaction are mentioned as follows: CYP94C1: C1, CYP94B1: B1, CYP94B3: B3, ST2a—sulfotransferase 2a. The compounds are shown in (3,7)-cis stereochemistry.

Possible Homo sapiens genes, matched automatically to the figure's text: C1S, C1QA, C1QB, CACFD1, C1R, C1QC
